A KEGG ortholog group

[Functional classification]
KEGG Orthology (KO) > Brite Hierarchies > Protein families: signaling and cellular processes > Prokaryotic defense system
KEGG Orthology (KO) > Brite Hierarchies > RNA family > Non-coding RNAs
Prokaryotic defense system > Toxin-antitoxin system (TA system) > Type I TA system > Hok-Sok
Non-coding RNAs > Other RNA > Antisense regulators

The ortholog described above: sRNA antisense regulator of MokC and HokC protein
KEGG ortholog K18871
Symbol: sokC

[Genes in model organisms]
Escherichia coli K-12 MG1655: sokC

[References]
Pedersen K and Gerdes K. Multiple hok genes on the chromosome of Escherichia coli. Mol Microbiol 32:1090-102 (1999) doi:10.1046/j.1365-2958.1999.01431.x
